Pathway: siroheme biosynthesis
Organism: Salmonella enteritidis PT4 (strain P125109)

Class: Porphyrin-containing compound metabolism

Sub-pathway: precorrin-2 from uroporphyrinogen III
Step 1 of 1: Siroheme synthase, gene cysG (SEN3304), UniProt B5R2C7, EC 2.1.1.107, 1.3.1.76, 4.99.1.4
  uroporphyrinogen III + 2 S-adenosyl-L-methionine = precorrin-2 + 2 S-adenosyl-L-homocysteine + H(+) [RHEA:32459]
  precorrin-2 + NAD(+) = sirohydrochlorin + NADH + 2 H(+) [RHEA:15613]
  siroheme + 2 H(+) = sirohydrochlorin + Fe(2+) [RHEA:24360]
  Function: Multifunctional enzyme that catalyzes the SAM-dependent methylations of uroporphyrinogen III at position C-2 and C-7 to form precorrin-2 via precorrin-1. Then it catalyzes the NAD-dependent ring dehydrogenation of precorrin-2 to yield sirohydrochlorin. Finally, it catalyzes the ferrochelation of sirohydrochlorin to yield siroheme.
  Evidence for the pathway: by sequence model

Sub-pathway: sirohydrochlorin from precorrin-2
Step 1 of 1: Siroheme synthase, gene cysG (SEN3304), UniProt B5R2C7, EC 2.1.1.107, 1.3.1.76, 4.99.1.4
  uroporphyrinogen III + 2 S-adenosyl-L-methionine = precorrin-2 + 2 S-adenosyl-L-homocysteine + H(+) [RHEA:32459]
  precorrin-2 + NAD(+) = sirohydrochlorin + NADH + 2 H(+) [RHEA:15613]
  siroheme + 2 H(+) = sirohydrochlorin + Fe(2+) [RHEA:24360]
  Function: Multifunctional enzyme that catalyzes the SAM-dependent methylations of uroporphyrinogen III at position C-2 and C-7 to form precorrin-2 via precorrin-1. Then it catalyzes the NAD-dependent ring dehydrogenation of precorrin-2 to yield sirohydrochlorin. Finally, it catalyzes the ferrochelation of sirohydrochlorin to yield siroheme.
  Evidence for the pathway: by sequence model

Sub-pathway: siroheme from sirohydrochlorin
Step 1 of 1: Siroheme synthase, gene cysG (SEN3304), UniProt B5R2C7, EC 2.1.1.107, 1.3.1.76, 4.99.1.4
  uroporphyrinogen III + 2 S-adenosyl-L-methionine = precorrin-2 + 2 S-adenosyl-L-homocysteine + H(+) [RHEA:32459]
  precorrin-2 + NAD(+) = sirohydrochlorin + NADH + 2 H(+) [RHEA:15613]
  siroheme + 2 H(+) = sirohydrochlorin + Fe(2+) [RHEA:24360]
  Evidence for the pathway: by sequence model
